MIR3144 (Homo sapiens): relations recorded in Comparative Toxicogenomics Database

MIR3144 is affected by Silver [PMID 26551752]; paracetamol [PMID 29067470].